Curated chemical-gene interactions, Comparative Toxicogenomics Database
Organism: Mus musculus

The compound analog results in decreased activity of protein:
- Ache (PMID 26965078)

Compound: isopropyl methylphosphonic acid (MeSH C048760)
